# Alginate
KEGG glycan G07471
Also called: Alginic acid; (LGulA)1 (ManA)3

Properties
* Mass: 722.5
* Composition: (LGulA)1 (ManA)3

Comment
* Same as: C01768 D02324

Cross-references
* CCSD
* GlyTouCan: G31254YE
* JCGGDB: JCGG-STR013227
